Organism: Homo sapiens
Source: LOCATE, location

Members (11):
NPTX1, PCSK2, SCAMP2, SCAMP5, SELPLG, STEAP1B, SYN3, SYT4, SYT5, SYT7, VAMP1

Category: secretory vesicles